Organism: Homo sapiens

Regulation collected from pathway and interaction resources:
1. Binding partners, no direction known: ARL4D [HPRD, SPIKE; PMID 16169070]; RPL28 [HPRD, SPIKE; PMID 16169070]; TMEM9 [HPRD, SPIKE; PMID 16169070]

Intercellular roles and location: intracellular, transmembrane

Target: TMEM230
Identifier: Q96A57
Protein name: Transmembrane protein 230